ModelSEED model template for human. Each reaction is followed by the functional roles that bring it into a model.

2 Putrescine <=> NH3 + Homospermidine (rxn00015; conditional)
H2O + NAD + L-Lysine <=> NADH + NH3 + H+ + Allysine (rxn00309; conditional)
Allysine => H2O + H+ + delta1-Piperideine-6-L-carboxylate (rxn01664; conditional)
S-Adenosyl-L-methionine + Putrescine <=> S-Adenosyl-homocysteine + H+ + N-Methylputrescine (rxn00854; conditional)
O2 + N-Methylputrescine <=> NH3 + H2O2 + 1-Methylpyrrolinium (rxn02828; conditional)
O2 + 2-Oxoglutarate + (6S)-Hydroxyhyoscyamine <=> H2O + CO2 + Succinate + H+ + Scopolamine (rxn02654; conditional)
Ecgonine <=> Pseudoecgonine (rxn04561; conditional)
H2O + O2 + Cadaverine <=> NH3 + H2O2 + 5-Aminopentanal (rxn04571; conditional)
5-Aminopentanal <=> H2O + Piperideine (rxn04572; gapfilling)
CO2 + Anabasine <=> H+ + Niacin + Piperideine (rxn03477; gapfilling)
NADPH + O2 + H+ + Senecionine <=> H2O + NADP + Senecionine N-oxide (rxn05101; conditional)
O2 + 2-Oxoglutarate + Anisodamine => H2O + CO2 + Succinate + H+ + Scopolamine (rxn15422; gapfilling)
Nicotine => (+)-Nornicotine (rxn15637; gapfilling)
Anatalline => (-)-Anabasine (rxn15638; gapfilling)
H+ + Niacin + 3,6-Dihydropyridine <=> CO2 + Anatabine (rxn15639; gapfilling)
4 Pyruvate + 3 Cadaverine <=> 3 H2O + 4 L-Alanine + H+ + 17-Oxosparteine (rxn15918; gapfilling)
17-Oxosparteine <=> Lupanine (rxn15919; gapfilling)
Lupanine => 13-Hydroxylupinine (rxn15920; gapfilling)
13-Hydroxylupinine + Tiglyl-CoA <=> CoA + (+)-13alpha-Tigloyloxylupanine (rxn02935; conditional)
3,6-Dihydropyridine => 3,6-Dihydronicotinic acid (rxn15921; gapfilling)
Piperidine + (E,E)-Piperoyl-CoA <=> CoA + H+ + Piperine (rxn02805; conditional)
H2O + Acetoacetyl-CoA + Piperideine <=> CoA + CO2 + Pelletierine (rxn03478; gapfilling)
Piperideine + Pelletierine <=> Anapheline (rxn03479; gapfilling)
CO2 + (-)-Anabasine <=> H+ + Niacin + Piperideine (rxn15519; gapfilling)
Piperidine => 2 H+ + Piperideine (rxn15922; gapfilling)

Name of this pathway: Tropane, piperidine and pyridine alkaloid biosynthesis